Caption: Diagram of core components in the Wg pathway. (A) In the absence of Wg signaling, Arm is presented by Apc and Axin to CK1 and Zw3/GSK for phosphorylation, targeting it for ubiquitination and degradation by the proteasome. Tcf binds target genes and, with the Gro transcriptional corepressor, keeps expression repressed. (B) Wg, concentrated at the cell surface by glycosaminoglycans on the glypican Dally, binds the Fz and Arrow receptors and causes them to cluster. This allows polymerization of Dsh and Axin at the plasma membrane, inactivating the kinase complex so that it cannot target Arm for destruction. Stabilized Arm translocates into the nucleus, binds to Tcf, and recruits the transcriptional activation complex, which includes Lgs and Pygo. Structural features of proteins depicted here are based on data from , .
Paper: Wingless Signaling: A Genetic Journey from Morphogenesis to Metastasis. Amy Bejsovec. Genetics. 2018 Apr;208(4):1311-1336. PMC5887133, Figure 5
Pathway figure: Diagram of core components in the Wg pathway
